Pathway figure: Metals on the PLC signaling pathway at presynaptic terminal (green: activation/increase, red: inhibition/decrease)
Paper: Metal Toxicity at the Synapse: Presynaptic, Postsynaptic, and Long-Term Effects. Sanah Sadiq, et al. J Toxicol. 2012;2012:132671. PMC3263637, Figure 3

Caption: Effects of metals on the PLC signaling pathway at presynaptic terminal (green: activation/increase, red: inhibition/decrease). The PLC system consists of GPCRs coupled to Gq, which activate PLC, which activates DAG and IP3. IP3 increases intracellular calcium ([Ca2+]i) and activates DOC2 and synaptotagmin which leads to increased evoked release and readily releasable pool size. DAG activates PKC, which activates voltage-gated calcium channels. PKC phosphorylates Munc 18, which negatively regulates vesicle fusion and syntaxin. PKC activation leads to the increased spontaneous and evoked neurotransmitter release. The effects of metals on this pathway are shown in this figure where a green color indicates an activation/upregulation and a red color indicates an inhibition/downregulation.
